hsa-miR-6749-3p
Homo sapiens, miRTarBase

Content: experimentally tested microRNA to target interactions; genes are those of the organism named

Weak evidence from HITS-CLIP, PMID 19536157 (47):
ATP2B1, B4GALNT3, BTBD9, BTNL9, CABP4, CAMK2G, CCDC152, CDS2, CLMN, DMRTB1, EGLN2, FAM107A, FAM13B, GDF6, GRAMD1B, HSD11B1L, KLF2, LIF, LMTK2, MAFK, MCL1, MED7, MMP2, NR2F2, PIGQ,
PNMA3, POLL, PPP1R3E, PPP6R1, PRKAB1, PSAPL1, RBM41, RNF150, RNF187, SFT2D2, SRD5A1, SREBF1, STK4, TENM4, THRA, TLCD2, TMEM178B, TMPRSS5, TNPO2, UBD, WNT4, ZHX3

Weak evidence from HITS-CLIP, PMID 21572407 (1):
RAI1

Weak evidence from HITS-CLIP, PMID 23313552 (8):
- ASB16 (ankyrin repeat and SOCS box containing 16)
- ENTREP3 (endosomal transmembrane epsin interactor 3)
- GPR137B (G protein-coupled receptor 137B)
- KCNK6 (potassium two pore domain channel subfamily K member 6)
- NCR3LG1 (natural killer cell cytotoxicity receptor 3 ligand 1)
- NOL9 (nucleolar protein 9)
- ORAI2 (ORAI calcium release-activated calcium modulator 2)
- RPP25 (ribonuclease P/MRP subunit p25)

Weak evidence from HITS-CLIP, PMID 23824327 (276):
NODAL, NLRP9, DIS3, GNG12, XIAP, OSTF1, CYP20A1, PRKAG1, APOL6, AGTRAP, GSTCD, VN1R1, PALLD, RBM28, RANGAP1, MMUT, UBXN2A, ATP6AP1L, CREBL2, FRMPD4, CA8, ZWILCH, C6orf132, MCU, SH3PXD2A,
PHF21B, ADD1, EIF2B5, SMARCE1, PANK1, FAM221B, BCL9L, DDR2, ZNF664, CAV1, CD84, SYNGR1, ALDOC, SSTR3, VDAC2, CCDC85C, MT1A, CLIC5, PRR15, FAHD2A, EXOC7, ZNF507, SERPINA4, ARID3A, ZBTB20,
MYO5A, PITX1, PKD1, SLC38A5, ARPC2, RAB43, GK5, GRIN2B, PMEPA1, BAHD1, NIPA1, PHF3, MON1B, IP6K2, LIPC, KCNJ6, LINC00598, VIPR1, RAB5B, ARRDC3, TMEM109, RAX, RNF115, AREL1, SMAD6,
FER, CASTOR2, NACC2, TENM3, PLEKHA2, DCAF7, ANTXR1, LRRC3C, TAFAZZIN, MYOCD, SLC66A2, STXBP5L, ADK, SAMD12, PYCARD, DUOX2, SNW1, ZMAT3, ODF4, FCHSD1, LMBR1L, IKBKE-AS1, LRRC47, GRIK3, TMEM198,
MYO10, CNNM3, EXOG, CDH8, SAR1A, TMEM170B, PPP5D1P, PTAFR, ADRA2B, HAPSTR1, ERN1, SLC35E4, KCTD11, TMEM132C, RRP1B, XRCC2, CDC42EP4, MYO1F, SPN, PHF1, FAM43B, IL10RB, GRID1, BHLHE22, SOX4,
TSPAN1, SLIT1, ZBTB26, IQSEC1, WDR3, TNFRSF13C, FCRL4, FGD1, RCAN1, SIGLEC10, TMEM181, CILP2, ARHGAP35, NKD1, ADPRH, CENPN, SCN1A, TRAPPC3L, CALHM5, TIMM8A, TRIB1, TNS3, ALDH1A2, RSBN1L, RIPOR2,
RRM2, S1PR1, DCTN5, C1orf210, RHOB, NKX2-3, HSPA2, NAV1, GORASP1, SERPINH1, PRX, DYM, TNFSF15, SEMA4G, ZCCHC8, DEPP1, KIAA0319, ZNF652, ZC2HC1C, TRPC4AP, JPH3, REPS1, UFM1, FBXO42, SVOP,
MRM3, SLC22A6, SELENON, FOXK2, BUD23, MECP2, ARFGEF3, TLX1, DNASE1L3, ZNF629, MGST3, ZBTB16, ZMIZ2, BACH2, WASF2, SPIRE2, GABRG2, WDFY2, A1CF, BHLHE40, ZNF48, TUBGCP5, AGPAT4, SORD, HOXB6,
IFT38, BCAS2, CMKLR1, STOML1, KIF26A, TMEM220, LZTR1, PRKAR2A, AP5B1, RUSC2, LRIG1, SND1, BIRC5, ADAMTS13, LINC02872, KLK2, PSMB5, RBM33, AKR1D1, CCDC9B, MRPS27, CCBE1, NFAM1, PALD1, GPR45,
STC1, THEM4, AKAP13, CD226, HMGB1, SHISA6, ZNF512B, SLC30A3, RCAN3, CCDC134, LNPEP, SLC12A5, CHRFAM7A, SP1, DDA1, GLO1, HLCS, POLR3G, KCNJ11, HOXA13, OXSR1, GPC5, STK40, CKAP2L, SLX4,
SLC43A2, RAB13, ATXN7L3, GBX2, CBY3, DIP2C, PEA15, SLC6A4, CSNK2A1, ACVR2B, CERT1, LSAMP, SNAI2, DUSP4, EPX, SPI1, GNAZ, MICALL1, FBXL18, EXTL3, SMYD4, QTRT1, ATP2B3, DERL2, GPR55,
TP53

Weak evidence from HITS-CLIP, PMID 24906430 (1):
- LINC03040 (long independently transcribed non-coding RNA 3040)

Weak evidence from HITS-CLIP, PMID 27418678 (1):
- RTTN (rotatin)

Weak evidence from HITS-CLIP, PMID 28735896 (5):
ZFP36L2, TMCC2, NKX6-3, CPLANE2, TNPO3

Weak evidence from PAR-CLIP, PMID 20371350 (6):
NRBF2, ZNF468, PXDN, CACNG8, GAN, JAML

Weak evidence from PAR-CLIP, PMID 21572407 (7):
MAP2K4, MIS18A, ZC3H12C, BCAS4, STK11IP, MAZ, CEP89

Weak evidence from PAR-CLIP, PMID 22012620 (11):
AMOTL1 B3GAT2 CASTOR3P CMTM6 CNGB1 CSGALNACT1 MID1 PLGRKT POLR1F TBL1XR1 TXLNG

Weak evidence from PAR-CLIP, PMID 22100165 (1):
UQCC6

Weak evidence from PAR-CLIP, PMID 22291592 (2):
- ABCB7 (ATP binding cassette subfamily B member 7)
- ARF6 (ARF GTPase 6)

Weak evidence from PAR-CLIP, PMID 23446348 (6):
- F2 (coagulation factor II, thrombin)
- NSFL1C (NSFL1 cofactor)
- TXNIP (thioredoxin interacting protein)
- KCNJ4 (potassium inwardly rectifying channel subfamily J member 4)
- PPM1A (protein phosphatase, Mg2+/Mn2+ dependent 1A)
- NSD1 (nuclear receptor binding SET domain protein 1)

Weak evidence from PAR-CLIP, PMID 23592263 (7):
ENDOD1 TMTC1 PLCXD3 SOD2 HMOX1 ATG7 FAM13C

Weak evidence from PAR-CLIP, PMID 23708386 (1):
- SH3PXD2B (SH3 and PX domains 2B)

Weak evidence from PAR-CLIP, PMID 24398324 (1):
MAT2A

Weak evidence from PAR-CLIP, PMID 26701625 (4):
- CAPNS1 (calpain small subunit 1)
- DOHH (deoxyhypusine hydroxylase)
- HSD3B7 (hydroxy-delta-5-steroid dehydrogenase, 3 beta- and steroid delta-isomerase 7)
- RGP1 (RGP1 partner of RAB6A GEF complex)

Weak evidence from PAR-CLIP, PMID 27292025 (2):
- NUDT9 (nudix hydrolase 9)
- CNKSR3 (CNKSR family member 3)
